# MED92_15328 - Oceanospirillales/Alteromonadales

Organism: Oceanospirillales/Alteromonadales
Source: RegPrecise 3
Regulator type: Transcription factor
Genomes: Oceanospirillum sp. MED92 (1 genes); Marinomonas sp. MWYL1 (2 genes)
Most common sites: ATCTGTACCCA-(13)-TTTTATCCCTG, ATCTGTGCCTA-(13)-TATTGTGCCTG

Regulated gene orthologs, most conserved first:
- COG0348 (Polyferredoxin): 1 of 2 genomes (MED92_15333)

Regulator family: GntR/MocR
